Organism: Homo sapiens
Source: CollecTRI2
Regulator class: DNA-binding transcription factor
Content: signed links from curated resources and from text mining of abstracts (ExTRI2); counts in brackets are statements of an increase or a decrease

Repressed targets (1):
- CDH1 (cadherin 1): ExTRI2 (0 up, 2 down); PMID 34242623

Targets with no sign in the literature, given a positive sign by the database's default rules (2):
- NAT9 (N-acetyltransferase 9): ExTRI2; PMID 28801283
- CTNNB1 (catenin beta 1): ExTRI2; PMID 35117188

Regulator: MIER3 (MIER family member 3)
